Exposure of human cerebral microvascular endothelial cells hCMEC/D3 to laminar shear stress induces vascular protective responses
Exposure of human cerebral microvascular endothelial cells hCMEC/D3 to laminar shear stress induces vascular protective responses. Nina Choublier, et al. Fluids Barriers CNS. 2022;19:41. PMC9164338, F5

Schematic overview of some of the most significantly canonical pathways predicted by Ingenuity Pathway Analysis (Qiagen) to be affected by shear stress in hCMEC/D3 cells. a NRF2-mediated oxidative stress response and (b) Oxidative phosphorylation pathway. Analysis gives the common responses to shear stress exposure at both 5 and 10 dyn.cm−2 compared to the static condition. Relative changes in protein levels are depicted by graduated shades of color coding: red (up), green (down), white (no change or not applicable). Predictions are shown in orange (activation predicted) and blue (inhibition predicted). Proteins in surrounded of purple are modified only at 10 dyn.cm−2 vs static; and those surrounded of pink are modified only at 5 dyn.cm−2 vs static

Text mining of the figure suggests these Homo sapiens genes: HMOX1, GCLM, TXNRD1, NQO2, GSR, CBR1, HSP90AA1, UBE2K, PIK3C2A, SOD2
